Text mining of the figure suggests these Homo sapiens genes: TRPM8, TRPV1, TRPV6, STIM2, STIM1, MCU, PLN, CRTC2

Caption: Integrated Overview of Intracellular Ca2⁺ Handling and SERCA Regulation. This schematic representation summarizes the major pathways coordinating intracellular Ca2⁺ flux in excitable and non-excitable cells, emphasizing the β-adrenergic receptor (β-AR)–PLN–SERCA regulatory axis. β-AR activation stimulates Gsα–adenylyl cyclase signaling to elevate cAMP, which activates PKA and phosphorylates PLN at Ser1⁶, relieving its inhibition of SERCA. Concurrently, Ca2⁺ influx through L-type Ca2⁺ channels triggers CaMKII-dependent phosphorylation of PLN at Thr1⁷, further enhancing SERCA-mediated Ca2⁺ reuptake into the SR/ER. In its dephosphorylated state, PLN stabilizes SERCA in a low-affinity (E2) conformation, limiting Ca2⁺ sequestration, whereas phosphorylation or pentamerization inactivates PLN inhibition. Ca2⁺ release occurs through ryanodine (RyR) and IP3 receptors, the latter activated via GPCR–PLCβ–IP3 signaling. ER Ca2⁺ depletion engages STIM1/2-mediated activation of ORAI channels, inducing store-operated Ca2⁺ entry (SOCE). Cytosolic Ca2⁺ is cleared by PMCAs and buffered by mitochondria (via MCU/NCLX) and lysosomes (via TRPML channels), while Golgi Ca2⁺/Mn2⁺-ATPases maintain secretory pathway stores. Elevated cytosolic Ca2⁺ activates calcineurin (CnA) and CaMK, which regulate transcriptional co-activators such as CRTC2 and FOXO to coordinate metabolic, stress-adaptive, and survival programs. Collectively, these integrated Ca2⁺ circuits ensure tight control of signaling amplitude and duration, with the PLN–SERCA module acting as a central determinant of Ca2⁺ clearance, excitation–contraction coupling, and organellar homeostasis across physiological and metabolic contexts
Paper: The SERCA–PLN–DWORF axis in cardiometabolic disease: mechanisms and therapeutic perspectives. Ok-Hee Kim, et al. Cardiovasc Diabetol. 2026;25(NA). PMC12814605, F1
Pathway figure: Integrated Overview of Intracellular Ca2⁺ Handling and SERCA Regulation
